Compound: Methasulfocarb
KEGG compound C18746

Properties:
- Formula: C9H11NO4S2
- Exact mass: 261.0129
- Mol weight: 261.3179

Classification:
- Pesticides > Pesticides > Fungicides > Others

Cross-references:
- CAS: 66952-49-6
- PubChem: 124489420
- ChEBI: 81933
